MNXR159698: 2-methylmaleate hydratase

Reaction: 2-Methylmaleate (MNXM1091718) + H2O (WATER) = D-erythro-3-Methylmalate (MNXM1092937)
Not balanced or not checked.

The same reaction in each source database:
- BiGG MMHTASE (2-methylmaleate hydratase): D-erythro-3-Methylmalate = H2O H2O + 2-Methylmaleate
